Adora2b (MGI:MGI:99403)
Organism: Mus musculus
Type: Gene Ontology causal activity model

Annotated activities:
- Adora2b has G protein-coupled adenosine receptor activity; part of G protein-coupled adenosine receptor signaling pathway [PMID 8157966]
- Adora2b has G protein-coupled receptor activity; occurs in fibroblast [PMID 16841096]
- Adora2b acts causally upstream of or within adenylate cyclase-activating G protein-coupled receptor signaling pathway (occurs in corpus cavernosum of penis) [PMID 18340377]
- Adora2b acts causally upstream of or within positive regulation of vascular endothelial growth factor production [PMID 18559975]
- Adora2b acts causally upstream of or within positive regulation of chronic inflammatory response to non-antigenic stimulus [PMID 16841096]
- Adora2b acts causally upstream of or within relaxation of vascular associated smooth muscle (occurs in corpus cavernosum of penis) [PMID 18340377]
- Adora2b acts causally upstream of or within positive regulation of guanylate cyclase activity [PMID 18340377]
- Adora2b acts causally upstream of or within adenylate cyclase-activating G protein-coupled receptor signaling pathway (occurs in fibroblast) [PMID 16841096]
- Adora2b acts causally upstream of or within positive regulation of chemokine production [PMID 18559975]
- Adora2b acts causally upstream of or within positive regulation of mast cell degranulation [PMID 11454903]
- Adora2b acts causally upstream of or within adenylate cyclase-activating G protein-coupled receptor signaling pathway (occurs in smooth muscle tissue) [PMID 18340377]
- Adora2b acts causally upstream of or within obsolete positive regulation of cGMP-mediated signaling [PMID 18340377]
- Adora2b acts causally upstream of or within relaxation of vascular associated smooth muscle (occurs in smooth muscle tissue) [PMID 18340377]
- Adora2b acts causally upstream of or within positive regulation of interleukin-6 production [PMID 18559975]
Other statements:
- Adora2b (located in plasma membrane (part of mast cell)) [PMID 12817016]